Pyk2-deficiency Potentiates Osteoblast Differentiation and Mineralizing Activity in Response to Estrogen and Raloxifene
Pyk2-deficiency Potentiates Osteoblast Differentiation and Mineralizing Activity in Response to Estrogen and Raloxifene. Sumana Posritong, et al. Mol Cell Endocrinol. 2018 Oct 15;474:35-47. PMC6057828, F9

We postulate that inhibition of Pyk2 activity increases ERα degradation via the ubiquitin-proteosome pathway, which leads to an increase in ERK signaling and OB proliferation, and consequently promotes OB differentiation and mineralization activity. E2-stimulation, most likely acting through ERβ, has an additive effect on ERK signaling, which further promotes OB activity, leading to an increase in bone formation.

Automatic matches of the figure's words to Homo sapiens gene names (unchecked): PTK2B, ESR1, ERAL1, ESR2, EIF2AK3, RUNX2, BGLAP
